Organism: Saccharolobus islandicus (strain Y.G.57.14 / Yellowstone #1) (Sulfolobus islandicus)

Sub-pathway: heme O from protoheme
Step 1 of 1: Protoheme IX farnesyltransferase, gene ctaB (YG5714_1484), UniProt C3NEK7, EC 2.5.1.141
  heme b + (2E,6E)-farnesyl diphosphate + H2O = Fe(II)-heme o + diphosphate [RHEA:28070]
  Location: Cell membrane; Multi-pass membrane protein
  Evidence for the pathway: by sequence model

Pathway: heme O biosynthesis (porphyrin-containing compound metabolism) in Saccharolobus islandicus (strain Y.G.57.14 / Yellowstone #1) (Sulfolobus islandicus).
